Pathway figure: The map of central carbon metabolic pathways under the free-living and/or symbiotic conditions
Paper: Disclosure of the differences of Mesorhizobium loti under the free-living and symbiotic conditions by comparative proteome analysis without bacteroid isolation. Yohei Tatsukami, et al. BMC Microbiol. 2013;13:180-180. PMC3750425, F2
Candidate Homo sapiens genes, from OCR of the figure and alias matching: RASA1, RGS6, PAEP, PREP, PTPN22, PHB1

Caption: The map of central carbon metabolic pathways under the free-living and/or symbiotic conditions. The map of central carbon metabolic pathways involving gluconeogenesis and the Embden-Meyerhof-Parnas (EMP) pathway, the Entner-Doudoroff (ED) pathway, the pentose phosphate (PP) pathway, and the TCA cycle are shown. Symbols represent the following: fully-filled box (■), enzymes that were commonly identified under each condition; boxes filled in the bottom-right corner (◪), enzymes identified only under the free-living condition; boxes filled in the upper-left corner (◩), enzymes that were identified only under the symbiotic condition; open box (□), enzymes not identified in this study but proposed in M. loti by KEGG pathway analysis. Abbreviations are as follows: DHAP, dihydroxyacetone phosphate; GAP, glyceraldehyde-3-phosphate; PEP, phosphoenolpyruvate; KDPG, 2-dehydro-3-deoxy-phosphogluconate; ACP, acyl carrier protein; PHB, polyhydroxybutyrate.
